Pathway figure: Adherens junction proteins on the move—From the membrane to the nucleus in intestinal diseases
Paper: Adherens junction proteins on the move—From the membrane to the nucleus in intestinal diseases. Lindyann R. Lessey, et al. Front Cell Dev Biol. 2022;10:998373. PMC9581404, F2
Automatic matches of the figure's words to Homo sapiens gene names (unchecked): CTNNB1, APC, CDH1
Automatic matches of the figure's words to Mus musculus gene names (unchecked): Ctnnb1, Apc, Cdh1

Caption: Adherens junction (AJ) protein interactions in the nucleus. Many AJ proteins interact with components of the canonical Wnt signaling pathway. (1). β-catenin interacts directly with TCF/LEF to activate Wnt target genes. (2). α-catenin, γ-catenin and α-catenin/APC complexes interact with the β-catenin-TCF/LEF heterodimer and prevents its association with DNA, thereby inhibiting expression of Wnt target genes. (3). γ-catenin binds directly to TCF/LEF and activates TCF/LEF-dependent gene expression. (4). E-cadherin interacts with β-catenin and disrupts its interaction with TCF/LEF cofactors.
